Ortholog: ATPase SWSAP1
KEGG ortholog K25771
Symbol: SWSAP1

Pathways
* Homologous recombination (map03440)

Genes in model organisms
* Homo sapiens (human): SWSAP1
* Rattus norvegicus (rat): Swsap1
